EC 2.7.1.121: phosphoenolpyruvate--glycerone phosphotransferase

Class: Transferases (EC 2.-.-.-) > Transferring phosphorus-containing groups (EC 2.7.-.-) > Phosphotransferases with an alcohol group as acceptor (EC 2.7.1.-)
Reaction catalysed:
- dihydroxyacetone + phosphoenolpyruvate = dihydroxyacetone phosphate + pyruvate
Rhea reactions: dihydroxyacetone + phosphoenolpyruvate = dihydroxyacetone phosphate + pyruvate (RHEA:18381)
Cofactors recorded on its proteins: Mg(2+) (4)
Pathways recorded on its proteins:
- Polyol metabolism; glycerol degradation (10)

Swiss-Prot proteins (15 in 6 organisms):
- Escherichia coli (strain K12): dhaK (P76015), dhaL (P76014), dhaM (P37349)
- Klebsiella michiganensis (strain ATCC 8724 / DSM 4798 / JCM 20051 / NBRC 3318 / NRRL B-199 / KCTC 1686 / BUCSAV 143 / CCM 1901): dhaM (A0A0H3H456)
- Lactococcus lactis subsp. lactis (strain IL1403) (Streptococcus lactis): dhaK (Q9CIV8), dhaL (Q9CIV7), dhaM (Q9CIV6)
- Listeria innocua serovar 6a (strain ATCC BAA-680 / CLIP 11262): dhaK-1 (Q927E6), dhaK-2 (Q92EU2), dhaL-1 (Q927E5), dhaL-2 (Q92EU3), dhaM-1 (Q927E4), dhaM-2 (Q92ET9)
- Pantoea ananatis (strain LMG 20103): dhaM (D4GL26)
- Providencia stuartii (strain MRSN 2154): dhaM (P0DN88)
